EC 3.7.1.19, 2,6-dihydroxypseudooxynicotine hydrolase (SABIO-RK enzyme)
Other names: 1-(2,6-dihydroxypyridin-3-yl)-4-(methylamino)butan-1-one hydrolase
Class: Hydrolases > Acting on carbon-carbon bonds > In ketonic substances

Reactions measured:
- H2O + 2,6-Dihydroxypseudooxynicotine <-> 2,6-Dihydroxypyridine + 4-(Methylamino)butyrate